Text mining of the figure suggests these Homo sapiens genes: GDNF, GFRA1, RET, GRB2, ATF1, CDK2

Caption: The schematic diagram demonstrates intracellular signaling events in the Ras/ERK1/2 pathway as well as the downstream cascades activated by GDNF in spermatogonial stem cells. “P” indicates “phosphorylate”, and “A” denotes “activate”. From He et al, Stem Cells, 2008 ().
Paper: Gdnf signaling pathways within the mammalian spermatogonial stem cell niche. Marie-Claude Hofmann. Mol Cell Endocrinol. ;288(1-2):95-103. PMC2491722, Figure 6
Pathway figure: Gdnf signaling pathways within the mammalian spermatogonial stem cell niche
